A glycan

Properties
  Mass: 931.8 (Cer)
  Composition: (Gal)2 (Glc)2 (GlcNAc)1 (S)1 (Cer)1

The glycan described above: (Gal)2 (Glc)2 (GlcNAc)1 (S)1 (Cer)1
KEGG glycan G02967

Cross-references
  CCSD
  GlyTouCan: G22707OB
  JCGGDB: JCGG-STR001827

References
  Nadano D et al. A naturally occurring deaminated neuraminic acid, 3-deoxy-D-glycero-D-galacto-nonulosonic acid (KDN). Its unique occurrence at the nonreducing ends of oligosialyl chains in polysialoglycoprotein of rainbow trout eggs. J Biol Chem 261:11550-7 (1986) PMID:3745155
